Tricarboxylic acid cycle in Xanthomonas campestris pv. campestris (strain 8004)

Class: Carbohydrate metabolism

Sub-pathway: succinate from succinyl-CoA (ligase route)
Step 1 of 1: Succinate--CoA ligase [ADP-forming] subunit beta, gene sucC (XC_1063), UniProt Q4UXU0, EC 6.2.1.5
  succinyl-CoA + ADP + phosphate => succinate + ATP + CoA [RHEA:17661]
  succinyl-CoA + GDP + phosphate => GTP + succinate + CoA [RHEA:22120]
  Cofactors: Mg(2+)
  Function: Succinyl-CoA synthetase functions in the citric acid cycle (TCA), coupling the hydrolysis of succinyl-CoA to the synthesis of either ATP or GTP and thus represents the only step of substrate-level phosphorylation in the TCA. The beta subunit provides nucleotide specificity of the enzyme and binds the substrate succinate, while the binding sites for coenzyme A and phosphate are found in the alpha subunit.
  Evidence for the pathway: by sequence model
